Signalling map from SPIKE. Organism: Homo sapiens.

ATM activates (+) CHEK2 by phosphorylation. At the beginning of this reaction, 1 molecule of 'ATP', and 1 molecule of 'Chk2' are present. At the end of this reaction, 1 molecule of 'phospho-Chk2', and 1 molecule of 'ADP' are present.

This reaction takes place in the 'nucleus' and  is mediated by the 'kinase activity' of 'phospho-ATM (Ser 1981)'.
Generated from Reactome catalysis kinase_activity_of_phospho_ATM__Ser_1981___nucleoplasm_3 and reaction Phosphorylation and activation of CHK2 by ATM(Phosphorylation_and_activation_of_CHK2_by_ATM) [PMID 9889122, 12773400]
ATM inhibits (-) TRIM28 by phosphorylation. relaxation of chromatine after DNA damage [PMID 17942393, 20424263]
ATM activates (+) TP53 by phosphorylation. Ser15 [PMID 9733514, 9733515, 9843217]
CHEK2 inhibits (-) CDC25A by phosphorylation. Wrong!! THE RESULT OF THE PHOSPHRYLATION IS INHIBITION AND NOT PROMOTION -ARNON.

Detection of DNA damage caused by ionizing radiation results in the phosphorylation of Cdc25A at Ser-123 by Chk2.Generated from Reactome catalysis kinase_activity_of_Chk2__nucleoplasm_ and reaction Phosphorylation of Cdc25A at Ser-123 by Chk2(Phosphorylation_of_Cdc25A_at_Ser_123_by_Chk2) [PMID 18285803]
TRIM28 inhibits (-) GADD45A by transcription regulation [PMID 17942393]
TRIM28 inhibits (-) CDKN1A by transcription regulation [PMID 17942393]
ATR activates (+) 911 by phosphorylation [PMID 16436514]
ATR activates (+) CHEK1 by phosphorylation [PMID 10859163, 10859164, 11090622, 11390642, 12766152, 12781359, 15190204, 15272308, 15279789, 16360315, 16431910]
ATR activates (+) TP53 by phosphorylation. Ser15 Ser18 (Tomimatsu 2007) [PMID 9733514, 9733515, 9843217, 17272272]
CHEK1 inhibits (-) CDC25A by phosphorylation [PMID 14752276, 18480045]
SWI/SNF activates (+) GADD45A by transcription regulation [PMID 18414052]
SWI/SNF activates (+) CDKN1A by transcription regulation [PMID 18414052]
Anaphase promoting complex / cdc20 activator inhibits (-) GMNN by ubiquitination [PMID 15380092]
GMNN inhibits (-) pre_Replication Complex by physical interaction [PMID 15380092]
BLM activates (+) chromatin assembly factor 1 by physical interaction [PMID 15143166]
HUS1 activates (+) PCNA by physical interaction [PMID 11077446]
YY1 regulates (effect not stated) RB1 by physical interaction [PMID 11118439]
E2F2 activates (+) E2F1 by transcription regulation. Generated from Curie catalysis cre1029 and reaction () [PMID 11491305]
E2F2 activates (+) UHRF1 by transcription regulation [PMID 15361834]
E2F2 activates (+) MLH1 by transcription regulation [PMID 15467751]
E2F2 activates (+) MYC by transcription regulation. CDTYPE:UNKNOWN_TRANSITION
CELLDESIGNER_TYPE: TRANSCRIPTIONGenerated from Curie catalysis cre1039 and reaction (re1039) [PMID 11491305]
E2F2 activates (+) CDC25A by transcription regulation [PMID 11491305]
E2F2 activates (+) RAD51 by transcription regulation [PMID 15467751]
E2F2 activates (+) MCM5 by transcription regulation [PMID 8348613]
E2F2 activates (+) MCM6 by transcription regulation [PMID 8348613]
E2F2 activates (+) CDKN2A by transcription regulation. Generated from Curie catalysis cre1042 and reaction ()
CDKN2A- locus encodes 2 diff proteins: p14ARF, p16INK4 [PMID 11491305, 17912037]
E2F2 activates (+) CCND1 by transcription regulation [PMID 11491305]
E2F2 activates (+) CDC6 by transcription regulation. Generated from Curie catalysis cre1024 and reaction () [PMID 9520412, 9774682, 9778043]
E2F2 activates (+) RB1 by transcription regulation [PMID 11491305]
E2F2 activates (+) MYBL2 by transcription regulation. CDTYPE:UNKNOWN_TRANSITION
CELLDESIGNER_TYPE: TRANSCRIPTIONGenerated from Curie catalysis cre1038 and reaction (re1038) [PMID 15510213]
E2F2 activates (+) CDK1 by transcription regulation. Generated from Curie catalysis cre1023 and reaction () [PMID 11491305, 15510213]
E2F2 activates (+) CCNB1 by transcription regulation. Generated from Curie catalysis cre1020 and reaction () [PMID 15510213]
E2F2 activates (+) CCNE1 by transcription regulation [PMID 11491305]
E2F2 activates (+) TK1 by transcription regulation [PMID 11491305]
E2F2 activates (+) DHFR by transcription regulation. CDTYPE:UNKNOWN_TRANSITION
CELLDESIGNER_TYPE: TRANSCRIPTIONGenerated from Curie catalysis cre1028 and reaction () [PMID 11491305]
E2F2 activates (+) MCM10 by transcription regulation [PMID 15195143]
E2F2 activates (+) PCNA by transcription regulation. Generated from Curie catalysis cre1043 and reaction () [PMID 11491305]
E2F3 activates (+) E2F1 by transcription regulation. Generated from Curie catalysis cre1063 and reaction () [PMID 11491305]
E2F3 activates (+) UHRF1 by transcription regulation [PMID 15361834]
E2F3 activates (+) MLH1 by transcription regulation [PMID 15467751]
E2F3 activates (+) MYC by transcription regulation. CDTYPE:UNKNOWN_TRANSITION
CELLDESIGNER_TYPE: TRANSCRIPTIONGenerated from Curie catalysis cre1074 and reaction (re1074) [PMID 11491305]
E2F3 activates (+) CDC25A by transcription regulation. Generated from Curie catalysis cre1058 and reaction () [PMID 11491305]
E2F3 activates (+) RAD51 by transcription regulation [PMID 15467751]
E2F3 activates (+) MCM5 by transcription regulation [PMID 8348613]
E2F3 activates (+) MCM6 by transcription regulation. CDTYPE:UNKNOWN_TRANSITION
CELLDESIGNER_TYPE: TRANSCRIPTIONGenerated from Curie catalysis cre1069 and reaction (re1069) [PMID 8348613]
E2F3 activates (+) CDKN2A by transcription regulation. Generated from Curie catalysis cre1078 and reaction (re1078) [PMID 11491305, 17912037]
E2F3 activates (+) CCND1 by transcription regulation [PMID 11491305]
E2F3 activates (+) CDC6 by transcription regulation. Generated from Curie catalysis cre1056 and reaction () [PMID 9520412, 9774682, 9778043]
E2F3 activates (+) RB1 by transcription regulation [PMID 11491305]
E2F3 activates (+) MYBL2 by transcription regulation. Generated from Curie catalysis cre1072 and reaction (re1072) [PMID 15510213]
E2F3 activates (+) CDK1 by transcription regulation. Generated from Curie catalysis cre1055 and reaction () [PMID 11491305, 15510213]
E2F3 activates (+) CCNB1 by transcription regulation. Generated from Curie catalysis cre1050 and reaction () [PMID 15510213]
E2F3 activates (+) CCNE1 by transcription regulation [PMID 11491305]
E2F3 activates (+) TK1 by transcription regulation [PMID 11491305]
E2F3 activates (+) DHFR by transcription regulation. Generated from Curie catalysis cre1062 and reaction () [PMID 11491305]
E2F3 activates (+) MCM10 by transcription regulation [PMID 15195143]
E2F3 activates (+) PCNA by transcription regulation. Generated from Curie catalysis cre1079 and reaction (re1079) [PMID 11491305]
E2F1 activates (+) E2F1 by transcription regulation. CDTYPE:UNKNOWN_TRANSITION
CELLDESIGNER_TYPE: TRANSCRIPTIONGenerated from Curie catalysis cre939 and reaction (re939) [PMID 11491305]
E2F1 activates (+) UHRF1 by transcription regulation [PMID 15361834]
E2F1 activates (+) MLH1 by transcription regulation [PMID 15467751]
E2F1 activates (+) MYC by transcription regulation. Generated from Curie catalysis cre965 and reaction () [PMID 11491305]
E2F1 activates (+) CDC25A by transcription regulation. Generated from Curie catalysis cre925 and reaction () [PMID 11491305]
E2F1 activates (+) RAD51 by transcription regulation [PMID 15467751]
E2F1 activates (+) MCM5 by transcription regulation [PMID 8348613]
E2F1 activates (+) MCM6 by transcription regulation [PMID 8348613]
E2F1 activates (+) CDKN2A by transcription regulation. Generated from Curie catalysis cre969 and reaction ()

CDKN2A- locus encodes 2 diff proteins: p14ARF, p16INK4 [PMID 11491305, 17912037]
E2F1 activates (+) CCND1 by transcription regulation [PMID 11491305]
E2F1 activates (+) CDC6 by transcription regulation. Generated from Curie catalysis cre924 and reaction () [PMID 9520412, 9774682, 9778043]
E2F1 activates (+) RB1 by transcription regulation [PMID 11491305]
E2F1 activates (+) MYBL2 by transcription regulation. Generated from Curie catalysis cre964 and reaction () [PMID 15510213]
E2F1 activates (+) CDK1 by transcription regulation. Generated from Curie catalysis cre923 and reaction () [PMID 11491305, 15510213]
E2F1 activates (+) CCNB1 by transcription regulation. Generated from Curie catalysis cre920 and reaction () [PMID 15510213]
E2F1 activates (+) CCNE1 by transcription regulation [PMID 11491305]
E2F1 activates (+) TK1 by transcription regulation [PMID 11491305]
E2F1 activates (+) DHFR by transcription regulation. Generated from Curie catalysis cre936 and reaction (re936) [PMID 11491305]
E2F1 activates (+) MCM10 by transcription regulation. Generated from Curie catalysis cre961 and reaction () [PMID 15195143]
E2F1 activates (+) PCNA by transcription regulation. Generated from Curie catalysis cre970 and reaction () [PMID 11491305]
UHRF1 activates (+) TOP2A by transcription regulation [PMID 10646863, 12530060]
MYC activates (+) CDK4 by transcription regulation [PMID 11602341, 17093053]
MYC activates (+) CDC25A by transcription regulation [PMID 11602341]
CDC25A activates (+) CDK2 by dephosphorylation. Extracted automatically from Kegg XML filespath:hsa04110 [PMID 11602341]
CDC25A activates (+) CyclinB-Cdc2 (CDK1)- M-phase-promoting factor (MPF) by dephosphorylation [PMID 19364923]
CDC25A activates (+) CDK1 by dephosphorylation. Extracted automatically from Kegg XML filespath:hsa04110 [PMID 20360007]
CDKN2A inhibits (-) CyclinD-CDK4 by physical interaction [PMID 15459661]
CDKN2A inhibits (-) MDM2 by physical interaction. ARF is a protein product of the cdkn2a locus: its ability to bind mdm2 resulted in control of tp53 [PMID 12209154, 16915296]
MDM2 inhibits (-) TP53 by physical interaction [PMID 11331603, 19579266, 20639885]
TP53 activates (+) BTG2 by transcription regulation [PMID 8944033, 10669755]
TP53 activates (+) GADD45A by transcription regulation [PMID 14627995, 15603758, 16990795]
TP53 activates (+) CDKN1A by transcription regulation. Extracted automatically from Kegg XML filespath:hsa04110 [PMID 12748190, 19749794, 21163364]
BTG2 inhibits (-) CCND1 [PMID 10669755]
GADD45A inhibits (-) CyclinB-Cdc2 (CDK1)- M-phase-promoting factor (MPF) by physical interaction [PMID 12124778]
CDKN1A inhibits (-) Cyclin E - CDK2 by physical interaction [PMID 9858545]
CDKN1A inhibits (-) CDK2 by physical interaction [PMID 12383116]
CDKN1A inhibits (-) CyclinB-Cdc2 (CDK1)- M-phase-promoting factor (MPF) by physical interaction [PMID 15077146]
CDKN1A inhibits (-) PCNA by physical interaction [PMID 17129767]
CDK2 inhibits (-) Anaphase promoting complex / Cdh1 activator by phosphorylation [PMID 11340163]
CDK2 inhibits (-) CDC6 by phosphorylation. Phosphorylation of CDC6 by CycA-CDK2 is required for it relocalization from the nucleuous to the cytoplasm in the transition from G1 to S. [PMID 9889196]
Anaphase promoting complex / Cdh1 activator inhibits (-) CDC6 by ubiquitination [PMID 15678131]
CyclinB-Cdc2 (CDK1)- M-phase-promoting factor (MPF) inhibits (-) RFC1 by phosphorylation [PMID 12947101]
RB1 inhibits (-) E2F2 by physical interaction [PMID 20686481]
RB1 inhibits (-) E2F3 by physical interaction [PMID 20686481]
RB1 inhibits (-) E2F1 by physical interaction [PMID 20686481]
MYBL2 activates (+) CDK1 by transcription regulation [PMID 15510213]
MYBL2 activates (+) CCNB1 by transcription regulation [PMID 15510213]
MCM10 activates (+) POLA1 by physical interaction [PMID 15494305]
PCNA activates (+) RFC1 by physical interaction. Reciprocal interactions, but shown in S. cerevisiae and not in human cells [PMID 19285992]
PCNA regulates (effect not stated) chromatin assembly factor 1 by physical interaction [PMID 10648606]
RFC1 activates (+) PCNA by physical interaction [PMID 14530260]
911 consists of RAD1, RAD9A, HUS1
Cyclin E - CDK2 consists of CCNE1, CDK2
CycA-Cdk2 consists of CDK2
CyclinB-Cdc2 (CDK1)- M-phase-promoting factor (MPF) consists of CDK1
CyclinD-CDK4 consists of CDK4
pre_Replication Complex consists of CDC6, MCM5, MCM6, MCM10
Replication Factor C consists of RFC1
minichromosome maintenance complex consists of MCM5, MCM6, MCM10

Genes (48): ATM, ATR, BLM, BTG2, CCNB1, CCNB2, CCND1, CCND2, CCND3, CCNE1, CDC25A, CDC6, CDK1, CDK2, CDK4, CDKN1A, CDKN2A, CHEK1, CHEK2, DHFR, E2F1, E2F2, E2F3, GADD45A, GMNN, HUS1, MCM10, MCM5, MCM6, MDM2, MLH1, MYBL2, MYC, PCNA, POLA1, RAD1, RAD51, RAD9A, RB1, RBL1, RBL2, RFC1, TK1, TOP2A, TP53, TRIM28, UHRF1, YY1

Map: DNA damage induced G1-S checkpoint
DNA damage activates Ataxia telangiectasia mutated (ATM) and/or ATM and Rad3-related (ATR) signaling kinases, which triggers a dual wave of checkpoint responses in the G1-S boundary: (i) ATM and ATR phosphorylates CHEK2 and CHEK1 transducer kinases respectively. Consequently, the CHEK kinase(s) phosphorylates their critical substrate, the CDC25A phosphatase, leading to its rapid ubiquitination and degradation. As the CDC25A role in the progress from G1 to S phase is to activate CDK1/2 (by dephosphorylation of inhibitory phosphorylations of these CDKs), the degradation of Cdc25A leads to halting the cell in G1. The execution of this cascade is relatively quick (20 to 30 minutes) but transient (lasting only several hours). (ii) ATM/ATR phosphorylates (directly or indirectly) both TP53 and its regulatory protein MDM2, which enhance TP53 stability and its DNA binding activity. To achieve G1-S checkpoint arrest, TP53 enhance the transcription of the cyclin-dependent kinase (Cdk) inhibitor p21/WAF1/CIP1 (CDKN1A). The p53-dependent G1-S arrest has been argued to be activated even by a single DNA double-strand break. The p53-dependent G1-S arrest is established slowly because of its transcription dependent. The SWI/SNF chromatin-remodeling complex is involved in the activation of p21(CDKN1A), and GAAD45A - another contributor of the G1-S arrest. ATM-mediated phosphorylation and inhibition of KAP1 (TRIM28) co-repressor enables the elevation of CDKN1A expression. CDKN1A inhibits the CycA-CDK2, CycE-CDK2, and CycB-CDC2 (CDK1) complexes, halting the cell in G1. | ||| | | | |